A lipid-related gene of Mus musculus (LIPID MAPS Proteome Database).

EC Number: 4.2.1.17
Catalytic Activity: (3S)-3-hydroxyacyl-CoA = trans-2(or 3)-enoyl- CoA + H(2)O.
Function: Straight-chain enoyl-CoA thioesters from C4 up to at least C16 are processed, although with decreasing catalytic rate. {ECO:0000250}.
Pathway: Lipid metabolism; fatty acid beta-oxidation.
Ptm: Acetylation of Lys-101 is observed in liver mitochondria from fasted mice but not from fed mice. {ECO:0000269 PubMed:23576753}.
Similarity: Belongs to the enoyl-CoA hydratase/isomerase family. {ECO:0000305}.
Subcellular Location: Mitochondrion matrix {ECO:0000250}.
Subunit: Homohexamer; dimer of trimers. {ECO:0000250}.
KEGG pathways: Carbon metabolism
GO function: enoyl-CoA hydratase activity (IEA)
GO process: fatty acid beta-oxidation (IEA)
GO component: extracellular vesicular exosome (IEA); mitochondrion (IDA)
Domains: ClpP/crotonase-like domain; Crotonase_core_superfam; Enoyl-CoA hydratase/isomerase, conserved site

Name of this entry: Echs1, enoyl Coenzyme A hydratase, short chain, 1, mitochondrial (Mus musculus).